fenarimol
Daphnia magna, Comparative Toxicogenomics Database, MeSH C033789

Effects on cell and tissue processes:
- fenarimol results in decreased lipid biosynthetic process (PMID 26747981)
